Automatic matches of the figure's words to Homo sapiens gene names (unchecked): PLCE1, CA2, GPBAR1

Caption: TGR5-mediated signaling pathways to release GLP-1 and PYY and inhibition of release of GLP-1 and PYY by H2S. In STC-1 cells, activation of Gs-coupled TGR5 receptors by OA causes stimulation of PI hydrolysis, and release of GLP-1 and PYY via a PKA-independent, cAMP-dependent mechanism involving Epac/PLC-ε/Ca2+pathway. H2S inhibits GLP-1 and PYY release by inhibiting PI hydrolysis and Ca2+ release.
Paper: Release of GLP-1 and PYY in response to the activation of G protein-coupled bile acid receptor TGR5 is mediated by Epac/PLC-ε pathway and modulated by endogenous H2S. Vanitha Bala, et al. Front Physiol. 2014;5:420. PMC4217307, Figure 9
Pathway figure: TGR5-mediated signaling pathways to release GLP-1 and PYY and inhibition of release of GLP-1 and PYY by H2S
